Ortholog: kappa-casein
KEGG ortholog K17282
Symbol: CSN3

Pathways
  map04900 (map04900)

Functional classification
  KEGG Orthology (KO) > Brite Hierarchies > Protein families: signaling and cellular processes > Exosome
  Exosome > Exosomal proteins > Exosomal proteins of breast milk

Genes in model organisms
  Homo sapiens (human): CSN3
  Mus musculus (house mouse): Csn3
  Rattus norvegicus (rat): Csn3

References
  Nekipelaya VV et al. Lactaptin is a human milk protein inducing apoptosis of MCF-7 adenocarcinoma cells. Dokl Biochem Biophys 419:58-61 (2008) PMID:18505157
